Organism: Caenorhabditis elegans

Components:
- hmp-2 (Beta-catenin-like protein hmp-2, UniProt O44326), 1 copy
- hmp-1 (Alpha-catenin-like protein hmp-1, UniProt P90947)
- hmr-1 (Cadherin-related hmr-1, UniProt Q967F4), 1 copy

PDB structures: 4r10, 4r11
Evidence: biological system reconstruction evidence based on inference from background scientific knowledge used in manual assertion (ECO:0005547)
References: PMID 20689042, PMID 25850673, PMID 11560894

Complex: Catenin-Cadherin complex
Complex Portal accession: CPX-499
Also called: CCC

Adherens junction component that regulates cell-cell adhesion during development and specifically during tissue organization. Important for gastrulation, ventral enclosure and embryonic elongation.

Properties: Phosphorylation in the cytoplasmic tail of hmr-1 increases the binding affinity for hmp-2.

Gene Ontology: catenin complex (GO:0016342); adherens junction (GO:0005912); cell-cell adhesion mediated by cadherin (GO:0044331)